Pathway figure: LncRNAs induce oxidative stress and spermatogenesis by regulating endoplasmic reticulum genes and pathways
Paper: LncRNAs induce oxidative stress and spermatogenesis by regulating endoplasmic reticulum genes and pathways. Tie-Cheng Sun, et al. Aging (Albany NY). 2021 May 31;13(10):13764-13787. PMC8202879, F7
Automatic matches of the figure's words to Homo sapiens gene names (unchecked): TF, SP1, CAT, TXNRD1, GCLC, CYBB, GPX1, GPX3, UGT1A6, POR, XDH, NFIX, CYP1A1

Caption: (A) Pathway map of oxidative stress (adapted from Wikipathway database). (B) Pathway map of endoplasmic reticulum stress and unfolded protein response (adapted from Wikipathway database).
